Target: PHC3
Organism: Homo sapiens
Identifier: Q8NDX5
Protein name: Polyhomeotic-like protein 3

Regulation collected from pathway and interaction resources:
ATM (Serine-protein kinase ATM) acts on PHC3 [SPIKE; PMID 17525332]
AR (Androgen receptor) regulates transcription of PHC3 [HTRIdb; PMID 20610535]
FOXP3 (Forkhead box protein P3) regulates transcription of PHC3 [HTRIdb; PMID 20554955]
Binding partners, no direction known: BMI1 [HINT, InnateDB; PMID 33961781, 34316702, 24457600]

Intercellular roles and location: intracellular, transmembrane, transmembrane predicted